Gene silencing below the immune radar
Gene silencing below the immune radar. Gunther Hartmann. J Clin Invest. 2009 Mar 2;119(3):438-441. PMC2648672, F1

Long, viral dsRNA in the cytoplasm is cleaved to short, viral dsRNA (siRNA) by Dicer. MicroRNA (miRNA), a class of noncoding RNA molecules involved in gene regulation, is generated by Drosha-mediated cleavage from pri-miRNA transcribed in the nucleus, exported by Exportin-5 to the cytoplasm, and then cleaved by Dicer, resulting in siRNA. Similarly to physiological pri-miRNA, shRNA introduced to cells via gene transfer enters the same pathway (Drosha, Dicer), resulting in the release of the corresponding siRNA. siRNA produced by both pathways binds to RNA-induced silencing complex (RISC), and the sense strand is released from the RISC complex. Complementary binding of the antisense strand to target sequences guides RISC to cleave the target sequence (resulting in mRNA degradation) or, in the absence of full complementarity to the target sequence, inhibits its translation.

Candidate Homo sapiens genes, from OCR of the figure and alias matching: DICER1, DROSHA, SCPEP1
